MNXR154372: N Acetylphosphinothricin transport periplasm

Reaction: N Acetylphosphinothricin [side 1] = N Acetylphosphinothricin [side 2]
Mass and charge balanced. Transport between compartments.
Compounds:
- N Acetylphosphinothricin (MNXM1092520; biggM:acpptrn)

The same reaction in each source database:
- BiGG ACPHPHITRNtex (N Acetylphosphinothricin transport periplasm): N Acetylphosphinothricin [periplasm] = N Acetylphosphinothricin [extracellular]
- BiGG ACPHPHITRNtpp (N Acetylphosphinothricin transport citoplasm): N Acetylphosphinothricin [cytosol] = N Acetylphosphinothricin [periplasm]
- BiGG EX_acpptrn_e (N Acetylphosphinothricin exchange): N Acetylphosphinothricin [model boundary] = N Acetylphosphinothricin [extracellular]
